(6E)-8-hydroxygeraniol + NAD(+) = (6E)-8-oxogeraniol + NADH + H(+)
Rhea reaction RHEA:58856

Participants:
- (6E)-8-hydroxygeraniol: CHEBI:64235; formula C10H18O2, charge 0; SMILES C/C(=C\CC/C(C)=C/CO)CO
- NAD(+) [NAD(1−)]: CHEBI:57540; formula C21H26N7O14P2, charge -1; SMILES NC(=O)c1ccc[n+]([C@@H]2O[C@H](COP(=O)([O-])OP(=O)([O-])OC[C@H]3O[C@@H](n4cnc5c(N)ncnc54)[C@H](O)[C@@H]3O)[C@@H](O)[C@H]2O)c1
- (6E)-8-oxogeraniol: CHEBI:64236; formula C10H16O2, charge 0; SMILES C/C(C=O)=C\CC/C(C)=C/CO
- NADH [NADH(2−)]: CHEBI:57945; formula C21H27N7O14P2, charge -2; SMILES NC(=O)C1=CN([C@@H]2O[C@H](COP(=O)([O-])OP(=O)([O-])OC[C@H]3O[C@@H](n4cnc5c(N)ncnc54)[C@H](O)[C@@H]3O)[C@@H](O)[C@H]2O)C=CC1
- H(+) [hydron]: CHEBI:15378; formula H, charge 1; SMILES [H+]
Reaction SMILES (left to right): C/C(=C\CC/C(C)=C/CO)CO.NC(=O)C1=CC=C[N+]([C@@H]2O[C@H](COP(=O)([O-])OP(=O)([O-])OC[C@H]3O[C@@H](N4C=NC5=C4N=CN=C5N)[C@H](O)[C@@H]3O)[C@@H](O)[C@H]2O)=C1>>C/C(C=O)=C\CC/C(C)=C/CO.NC(=O)C1=CN([C@@H]2O[C@H](COP(=O)([O-])OP(=O)([O-])OC[C@H]3O[C@@H](N4C=NC5=C4N=CN=C5N)[C@H](O)[C@@H]3O)[C@@H](O)[C@H]2O)C=CC1.[H+]
Status: approved, chemically balanced.

Enzymes curated in Swiss-Prot (1 proteins, 1 organisms):
- Catharanthus roseus (Madagascar periwinkle) (Vinca rosea): 8HGO, 8-hydroxygeraniol oxidoreductase (W8JWV8; physiological direction left-to-right and right-to-left; experimental; PMID:24710322)

Literature: PMID:24710322
